Biosynthesis of carotenoid in Streptomyces griseus subsp. griseus NBRC 13350

Organism: Streptomyces griseus subsp. griseus NBRC 13350 (NCBI taxon 455632)
Biosynthetic class: terpene
Locus: AF272737.1
Annotation: completeness unknown, quality questionable.

Compounds
- carotenoid: C46H90O6, 738.6737 Da; SMILES C[C@H](CCCCC(C)CCC[C@@H](C)CCCC(C)CCC=C(C)C)CCC[C@H](C)CCC[C@H](C)CCCC(C)(C)O[C@@H]1[C@@H]([C@H]([C@@H]([C@H](O1)CO)O)O)O; database ids pubchem:446841

Genes, in cluster order
- fadD (AAG28698.1; 540 aa, + strand): FadD. predicted role: biosynthetic, additional; domain order AMP-binding
- crtE (AAG28699.1; 425 aa, + strand): CrtE. predicted role: biosynthetic, additional
- crtI (AAG28700.1; 507 aa, + strand): CrtI. predicted role: biosynthetic, additional; domains DAO
- crtB (AAG28701.1; 342 aa, + strand): CrtB. predicted role: biosynthetic; domains phytoene_synt
- crtV (AAG28702.1; 338 aa, + strand): CrtV
- crtU (AAG28703.1; 517 aa, - strand): CrtU. predicted role: biosynthetic, additional; domains DAO
- crtT (AAG28704.1; 242 aa, - strand): CrtT. predicted role: biosynthetic, additional
- crtY (AAG28705.1; 413 aa, - strand): CrtY. predicted role: biosynthetic; domains Lycopene_cycl

References: PMID 11200234